Organism: Escherichia coli K-12
EC: 3.1.4.55

## Reactions catalysed
α-D-Ribose 1,2-cyclic phosphate 5-phosphate + Water => Hydrogen Ion + Ribose 1,5-bisphosphate

## Function
Catalyzes the hydrolysis of the cyclic ribose-phosphate to form alpha-D-ribose 1,5-bisphosphate.

Enzyme or complex: 5-phospho-α-D-ribosyl 1,2-cyclic phosphate phosphodiesterase (phnP, UniProt P16692)